a 3'-end 2',3'-cyclophospho-ribonucleotide-RNA + H2O = a 3'-end 3'-phospho-ribonucleotide-RNA + H(+)
Rhea reaction RHEA:68056

Left side:
- a 3'-end 2',3'-cyclophospho-ribonucleotide-RNA: GENERIC:10464; reactive part a 3'-terminal ribonucleotide 2',3'-cyclic phosphate residue (CHEBI:83064)
- H2O [water]: CHEBI:15377; formula H2O, charge 0; SMILES O
Right side:
- a 3'-end 3'-phospho-ribonucleotide-RNA: GENERIC:10463; reactive part a 3'-terminal ribonucleotide 3'-phosphate residue (CHEBI:83062)
- H(+) [hydron]: CHEBI:15378; formula H, charge 1; SMILES [H+]
Reaction SMILES (left to right): *[C@@H]1O[C@H](COP(*)(=O)[O-])[C@H]2OP(=O)([O-])O[C@H]21.[H]O[H]>>*[C@@H]1O[C@H](COP(*)(=O)[O-])[C@@H](OP(=O)([O-])[O-])[C@H]1O.[H+]
Status: approved, chemically balanced.
Cross-references: EcoCyc RXN-17911; MetaCyc RXN-17911
Comment: RHEA:68056 part of RHEA:68052 RHEA:68056 part of RHEA:68080

Enzymes curated in Swiss-Prot (20 proteins, 17 organisms):
- Bovine viral diarrhea virus (strain CP7) (BVDV) (Mucosal disease virus): Genome polyprotein (Q96662; physiological direction left-to-right; experimental; PMID:22579253)
- Caenorhabditis elegans: rtcb-1, RNA-splicing ligase rtcb-1 (P90838; physiological direction left-to-right; experimental; PMID:25366321, PMID:25429148)
- Homo sapiens (Human): FASTKD5, Non-canonical pre-mRNAs endonuclease FASTKD5, mitochondrial (Q7L8L6; physiological direction left-to-right; curator inference; PMID:40637235); RTCB, RNA-splicing ligase RTCB (Q9Y3I0; physiological direction left-to-right; experimental; PMID:24870230, PMID:38493148)
- Bos taurus (Bovine): RTCB, RNA-splicing ligase RTCB (Q5E9T9; physiological direction left-to-right; by similarity)
- Bovine viral diarrhea virus (isolate NADL) (BVDV) (Mucosal disease virus): Genome polyprotein (P19711; physiological direction left-to-right; by similarity)
- Bovine viral diarrhea virus (strain SD-1) (BVDV) (Mucosal disease virus): Genome polyprotein (Q01499; physiological direction left-to-right; by similarity)
- Danio rerio (Zebrafish) (Brachydanio rerio): rtcb, RNA-splicing ligase RTCB (Q6NZS4; physiological direction left-to-right; by similarity)
- Drosophila melanogaster (Fruit fly): RtcB, RNA-splicing ligase RtcB (Q9VIW7; physiological direction left-to-right; by similarity)
- Macaca fascicularis (Crab-eating macaque) (Cynomolgus monkey): RTCB, RNA-splicing ligase RTCB (Q4R6X4; physiological direction left-to-right; by similarity); FASTKD5, Non-canonical pre-mRNAs endonuclease FASTKD5, mitochondrial (Q95KD0; physiological direction left-to-right; by similarity)
- Mus musculus (Mouse): Fastkd5, Non-canonical pre-mRNAs endonuclease FASTKD5, mitochondrial (Q7TMV3; physiological direction left-to-right; by similarity); Rtcb, RNA-splicing ligase RTCB (Q99LF4; physiological direction left-to-right; by similarity)
- Papio anubis (Olive baboon): RTCB, RNA-splicing ligase RTCB (A9CB42; physiological direction left-to-right; by similarity)
- Plasmodium berghei (strain Anka): RTCB, RNA-splicing ligase RTCB (Q4YUZ9; physiological direction left-to-right; by similarity)
- Plasmodium falciparum (isolate 3D7): RTCB, RNA-splicing ligase RTCB (Q8IIU6; physiological direction left-to-right; by similarity)
- Pongo abelii (Sumatran orangutan) (Pongo pygmaeus abelii): FASTKD5, Non-canonical pre-mRNAs endonuclease FASTKD5, mitochondrial (Q5RFI6; physiological direction left-to-right; by similarity)
- Rattus norvegicus (Rat): Rtcb, RNA-splicing ligase RTCB (Q6AYT3; physiological direction left-to-right; by similarity)
- Sus scrofa (Pig): RTCB, RNA-splicing ligase RTCB (Q19PY3; physiological direction left-to-right; by similarity)
- Xenopus tropicalis (Western clawed frog) (Silurana tropicalis): rtcb, RNA-splicing ligase RTCB (Q561P3; physiological direction left-to-right; by similarity)

Literature: PMID:14338240, PMID:26858100, PMID:3732273, PMID:20189811, PMID:6048969
